Transport systems of one family in the Transporter Classification Database (α-Type Channels).

Uncharacterized glustatory receptor of 554 aas and 7 TMSs in a 4 + 2 + 1 TMS arrangement (Himmel et al. 2023).
Example: UGR of Remazzottius virieornatus (Water bear) (Tardigrade)
Protein: GAU99983.1 - hypothetical protein RvY_10912-1 - Ramazzottius varieornatus - 7 TMS

Uncharacterized protein of 486 aas and 7 TMSs in a 2 + 2 + 2 + 1 TMS arrangement.
Example: UP of Hypsibius exemplaris
Protein: OWA53112.1 - hypothetical protein BV898_17545 - Hypsibius exemplaris - 7 TMS

Uncharacterized protein of 491 aas and 8 putative TMSs in a 3 + 2 + 2 + 1 TMS arrangement.
Example: UP of Paramacrobiotus metropolitanus
Protein: XP_055344781.1 - uncharacterized protein LOC129592704 - Paramacrobiotus metropolitanus - 8 TMS

Uncharacteried protein of 457 aas and possibly 9 TMSs in a 2 + 3 + 2 + 2 TMS arrangement.
Example: UP of Paramacrobiotus metropolitanus
Protein: XP_055344786.1 - uncharacterized protein LOC129592708 - Paramacrobiotus metropolitanus - 8 TMS

Uncharacterized protein of 447 aas with 7 TMSs in a 4 + 2 + 1 TMS arrangement.
Example: UP of Hypsibius exemplaris
Protein: OQV20618.1 - hypothetical protein BV898_05437 - Hypsibius exemplaris - 7 TMS

Name of this entry: The Putative Chemoreceptor (PCR) Family (TC 1.A.153).